Reaction: 2-oxoglutarate + O2 + Peptide L-aspartate = CO2 + succinate + Peptide 3-hydroxy-L-aspartate
Mass and charge balanced.
Compounds:
- 2-oxoglutarate (MNXM1368744; chebi:16810), C5H4O5, charge -2, SMILES O=C([O-])CCC(=O)C(=O)[O-]
- O2 (MNXM735438; chebi:15379), O2, charge 0, SMILES O=O
- Peptide L-aspartate (MNXM740267; keggC:C02871), C5H6N2O4*2, charge 0, SMILES [*]NC(=O)[C@H](CC(=O)O)NC([*])=O
- CO2 (MNXM13; chebi:16526), CO2, charge 0, SMILES O=C=O
- succinate (MNXM25; chebi:30031), C4H4O4, charge -2, SMILES O=C([O-])CCC(=O)[O-]
- Peptide 3-hydroxy-L-aspartate (MNXM728919; keggC:C03957), C5H6N2O5*2, charge 0, SMILES [*]NC(=O)[C@@H](NC([*])=O)C(O)C(=O)O

The same reaction in each source database:
- KEGG: Peptide L-aspartate + 2-Oxoglutarate + Oxygen <=> Peptide 3-hydroxy-L-aspartate + Succinate + CO2

Names: peptide-L-aspartate,2-oxoglutarate:oxygen oxidoreductase (3-hydroxylating); peptide-aspartate beta-dioxygenase
EC numbers: 1.14.11.16 (peptide-aspartate beta-dioxygenase)
Source identifiers: KEGG R04073
MetaNetX MNXR148538
